Pathway figure: Schematic overview of the generation of C18:0 ceramide and the supposed effect of IFNB
Paper: Interferon-Beta Increases Plasma Ceramides of Specific Chain Length in Multiple Sclerosis Patients, Unlike Fingolimod or Natalizumab. Florian M. Ottenlinger, et al. Front Pharmacol. 2016;7:412. PMC5093125, F3

Caption: Schematic overview of the generation of C18:0 ceramide and the supposed effect of IFN-β. Ceramides are produced de novo by serine and palmitoyl-CoA or by “salvage” pathways, with recycling of sphingomyelin or sphingosine-1-phosphate. IFN-β increased e.g., C18:0 ceramide and sphinganine-1-phosphate (with a C18-backbone) as indicated by the arrows in brackets. Accordingly, the de novo synthesis and/or the “salvage” pathway may be activated by IFN-β therapy as indicated by bold arrows.
